Metabolic pathway of vitamin D (based on Feldman et al., 2014 , Jekinson 2019  and Dou et al., 2016  with own modifications)
Vitamin D Receptor (VDR) Gene Polymorphism in Patients Diagnosed with Colorectal Cancer. Maria Latacz, et al. Nutrients. 2021 Jan;13(1):200. PMC7826796, F1

The metabolic pathway of vitamin D (based on Feldman et al., 2014 [], Jekinson 2019 [] and Dou et al., 2016 [] with own modifications).

Text mining of the figure suggests these Homo sapiens genes: DHCR7, SAMD9L, CYP2R1, CYP27A1, CYP24A1, CYP27B1, VDR
